6 beta-hydroxytestosterone
Mus musculus, Comparative Toxicogenomics Database, MeSH C025591

Interactions in context:
- [[ABCC1 gene mutant form results in increased susceptibility to Testosterone deficiency] which results in decreased hydroxylation of Testosterone] which results in decreased chemical synthesis of 6 beta-hydroxytestosterone (PMID 22522787)
